Organism: Mycobacteriaceae
Source: RegPrecise 3
Regulator type: RNA regulatory element
Genomes: Mycobacterium sp. JLS (1 genes); Mycobacterium marinum M (1 genes); Mycobacterium avium 104 (1 genes); Mycobacterium smegmatis str. MC2 155 (1 genes); Mycobacterium flavescens PYR-GCK (1 genes); Mycobacterium abscessus ATCC 19977 (1 genes)

Regulated gene orthologs, most conserved first:
- metH (5-methyltetrahydrofolate--homocysteine methyltransferase, MetH): 6 of 6 genomes (Mjls_3161, MMAR_4825, MAV_2379, MSMEG_4185, Mflv_3053, MAB_2129)

Regulog: SAH_riboswitch - Mycobacteriaceae
Biological process: Methionine metabolism
Effector: S-adenosylhomocysteine
Regulator family: RF01057
